Organism: Homo sapiens
Assembly: Heterotetramer

Components:
1. RBX1 (E3 ubiquitin-protein ligase RBX1, UniProt P62877), 1 copy
2. SKP1 (S-phase kinase-associated protein 1, UniProt P63208), 1 copy
3. SKP2 (S-phase kinase-associated protein 2, UniProt Q13309), 1 copy
4. CUL1 (Cullin-1, UniProt Q13616), 1 copy

EC: 2.3.2.27
PDB structures: 1FS2, 1FQV, 1LDK, 1LDJ, 1FS1
Evidence: physical interaction evidence used in manual assertion (ECO:0000353); intact:EBI-15528504
References: PMID 11961546, PMID 34445249, PMID 33234069, PMID 15520277

Complex: SCF E3 ubiquitin ligase complex, SKP2 variant
Complex Portal accession: CPX-3295
Also called: SCF-FBXL1 complex; Cul1-Rbx1-Skp1-F boxSkp2 SCF ubiquitin ligase complex; CRL1-SKP2 complex

E3 ubiquitin ligase which catalyzes the transfer of ubiquitin from an E2 enzyme to a substrate bound to a substrate receptor by promoting the formation of an isopeptide bond between the Ub carboxy-terminus and specific lysine side chains on the substrate. SCF-SKP2 target proteins include phosphorylated CDKN1B/p27kip (P46527) and thus the complex plays a role in regulation of G1/S transition.

Properties: The cullin protein (CUL1) acts as an assembly factor that provides a scaffold for assembly of a RING box-domain protein (RBX1), the adaptor protein (SKP1) and a substrate receptor. CUL1 consists of an N-terminal helical region that adopts a long stalk-like structure and binds the SKP1-F box protein, and a C-terminal globular domain that binds RBX1. CUL1 binds the SKP1-F box protein complex through the N-terminal portion of its first cullin repeat interacting with both SKP1 and the F-box motif

Gene Ontology: SCF-dependent proteasomal ubiquitin-dependent protein catabolic process (GO:0031146); SCF ubiquitin ligase complex (GO:0019005); ubiquitin protein ligase activity (GO:0061630); ubiquitin binding (GO:0043130); G1/S transition of mitotic cell cycle (GO:0000082)